A compound

Properties:
- Formula: C6H10O10S
- Exact mass: 273.9995
- Mol weight: 274.20

Name of this compound: L-Iduronate 2-sulfate
KEGG compound C03126

Cross-references:
- PubChem: 6019
- ChEBI: 177724 27890
- PDB-CCD: IDS[PDBj]
- NIKKAJI: J2.740.809E
